Type: complex
Organism: Homo sapiens

Curated causal relations that act on it:
- CCZ1 (Vacuolar fusion protein CCZ1 homolog) is a component of [this complex].
  Evidence (PMID 33144569): We conclude that mammalian Mon1, Ccz1 and C18orf8 form a stable trimeric complex, the MCC complex, of which C18orf8 is a core component. The Mon1-Ccz1-C18orf8 complex is responsible for mammalian Rab7 activation. The trimeric Mon1-Ccz1-C18orf8 (MCC) complex therefore acts as an activating GEF for mammalian Rab7 and its role in late endosomal trafficking and LDL-cholesterol uptake can be specifically by-passed by a constitutively active Rab7 (Q67L) or by Rab7GAP depletion.
- MON1B (Vacuolar fusion protein MON1 homolog B) is a component of [this complex].
  Evidence (PMID 33144569): We conclude that mammalian Mon1, Ccz1 and C18orf8 form a stable trimeric complex, the MCC complex, of which C18orf8 is a core component. The Mon1-Ccz1-C18orf8 complex is responsible for mammalian Rab7 activation. The trimeric Mon1-Ccz1-C18orf8 (MCC) complex therefore acts as an activating GEF for mammalian Rab7 and its role in late endosomal trafficking and LDL-cholesterol uptake can be specifically by-passed by a constitutively active Rab7 (Q67L) or by Rab7GAP depletion.
- RMC1 (Regulator of MON1-CCZ1 complex) is a component of [this complex].
  Evidence (PMID 33144569): We conclude that mammalian Mon1, Ccz1 and C18orf8 form a stable trimeric complex, the MCC complex, of which C18orf8 is a core component. The Mon1-Ccz1-C18orf8 complex is responsible for mammalian Rab7 activation. The trimeric Mon1-Ccz1-C18orf8 (MCC) complex therefore acts as an activating GEF for mammalian Rab7 and its role in late endosomal trafficking and LDL-cholesterol uptake can be specifically by-passed by a constitutively active Rab7 (Q67L) or by Rab7GAP depletion.

Regulated entity: MON1-CCZ1 guanyl-nucleotide exchange factor complex, MON1B variant
Identifier: SIGNOR-C633
Members: MON1B, CCZ1, RMC1